Nme7 (MGI:MGI:2449121)
GO-CAM causal activity model. Organism: Mus musculus.

Annotated activities:
- Nme7 acts causally upstream of or within epithelial cilium movement involved in extracellular fluid movement [mutant phenotype: PMID 21746835]
- Nme7 acts causally upstream of or within brain development (results in development of brain) [mutant phenotype: PMID 21746835]
- Nme7 acts causally upstream of or within determination of left/right symmetry [mutant phenotype: PMID 21746835]
- Nme7 acts causally upstream of or within left/right pattern formation [mutant phenotype: PMID 20080492]
- Nme7 acts causally upstream of or within receptor clustering (part of smoothened signaling pathway; occurs in cilium) [mutant phenotype: PMID 21289087]
- Nme7 acts causally upstream of or within intraciliary transport [mutant phenotype: PMID 21289087]
- Nme7 acts causally upstream of or within cellular response to leukemia inhibitory factor [expression pattern: PMID 20439489]
Other statements:
- Nme7 (located in centrosome) [direct assay: PMID 21289087]
- Nme7 (located in ciliary basal body) [direct assay: PMID 21289087]